RHEA:82995: (2E,7Z)-tetradecadienoyl-CoA + H2O = (3S)-hydroxy-(7Z)-tetradecenoyl-CoA

Left side:
- (2E,7Z)-tetradecadienoyl-CoA [(E,Z)-tetradeca-2,7-dienoyl-CoA(4−)]: CHEBI:232680; formula C35H54N7O17P3S, charge -4; SMILES CCCCCC/C=C\CCC/C=C/C(=O)SCCNC(=O)CCNC(=O)[C@H](O)C(C)(C)COP(=O)([O-])OP(=O)([O-])OC[C@H]1O[C@@H](n2cnc3c(N)ncnc32)[C@H](O)[C@@H]1OP(=O)([O-])[O-]
- H2O [water]: CHEBI:15377; formula H2O, charge 0; SMILES O
Right side:
- (3S)-hydroxy-(7Z)-tetradecenoyl-CoA [(3S,7Z)-3-hydroxytetradec-7-enoyl-CoA(4-)]: CHEBI:231719; formula C35H56N7O18P3S, charge -4; SMILES CCCCCC/C=C\CCC[C@H](O)CC(=O)SCCNC(=O)CCNC(=O)[C@H](O)C(C)(C)COP(=O)([O-])OP(=O)([O-])OC[C@H]1O[C@@H](n2cnc3c(N)ncnc32)[C@H](O)[C@@H]1OP(=O)([O-])[O-]
Reaction SMILES (left to right): CCCCCC/C=C\CCC/C=C/C(=O)SCCNC(=O)CCNC(=O)[C@H](O)C(C)(C)COP(=O)([O-])OP(=O)([O-])OC[C@H]1O[C@@H](N2C=NC3=C2N=CN=C3N)[C@H](O)[C@@H]1OP(=O)([O-])[O-].[H]O[H]>>CCCCCC/C=C\CCC[C@H](O)CC(=O)SCCNC(=O)CCNC(=O)[C@H](O)C(C)(C)COP(=O)([O-])OP(=O)([O-])OC[C@H]1O[C@@H](N2C=NC3=C2N=CN=C3N)[C@H](O)[C@@H]1OP(=O)([O-])[O-]
Status: preliminary, chemically balanced.
Gene Ontology function: GO:0018812 3-hydroxyacyl-CoA dehydratase activity
Comment: Inferred from experimental evidence in parent RHEA:78915.
Specific form of: a long-chain (3S)-3-hydroxy fatty acyl-CoA = a long-chain (2E)-enoyl-CoA + H2O (RHEA:78915)

Enzymes curated in Swiss-Prot (4 proteins, 4 organisms):
- Homo sapiens (Human): HADHA, Trifunctional enzyme subunit alpha, mitochondrial (P40939; physiological direction left-to-right; curator inference; PMID:1550553, PMID:38372965, PMID:8135828, PMID:8163672)
- Mus musculus (Mouse): Hadha, Trifunctional enzyme subunit alpha, mitochondrial (Q8BMS1; physiological direction left-to-right; by similarity)
- Rattus norvegicus (Rat): Hadha, Trifunctional enzyme subunit alpha, mitochondrial (Q64428; physiological direction left-to-right; by similarity)
- Sus scrofa (Pig): HADHA, Trifunctional enzyme subunit alpha, mitochondrial (Q29554; physiological direction left-to-right; by similarity)

Literature: PMID:26474213
